RARG-RXRA complex
Homo sapiens, CORUM

Retinoids bind to six distinct nuclear receptors in mammals, altering the transcriptional activity of these transcription factors from repressors to activators of gene expression. The retinoic acid receptors (RARs) and retinoid X receptors mediate both the organismal and cellular effects of intracellular retinoic acids.

Synonyms: NR1B3-NR2B1 complex
Functions: regulation of DNA-templated transcription; cellular response to hormone stimulus; cellular response to retinoic acid
Cell line: in vitro
Purification: electrophoretic mobility shift assay
Reference: PMID 1310350

Subunits (2):
- RARG (retinoic acid receptor gamma): Retinoic acid receptor gamma
- RXRA (retinoid X receptor alpha): Retinoic acid receptor RXR-alpha
